Organism: Mus musculus
Source: CORUM
Cell line: MDCK cells, epithelium
Purification: coimmunoprecipitation
Reference: PMID 12351654

Subunits (3):
- Dlg3 (discs large MAGUK scaffold protein 3): Disks large homolog 3
- Lin7a (lin-7 homolog A, crumbs cell polarity complex component): Protein lin-7 homolog A
- Dlg1 (discs large MAGUK scaffold protein 1): Disks large homolog 1

Complex: Dlg3-Lin7a-Dlg1 complex
Synonyms: Dlg3-Lin7-SAP97 complex
Functions: intracellular protein transport; protein targeting; protein transport; anisotropic cell growth; axis specification
